Myo1a (MGI:MGI:107732)
GO-CAM causal activity model. Organism: Mus musculus.

Annotated activities:
- Myo1a acts causally upstream of or within cell projection organization [PMID 15758024]
- Myo1a acts causally upstream of or within microvillus assembly [PMID 15758024]
Other statements:
- Myo1a (located in apical plasma membrane) [PMID 9933937]
- Myo1a (located in basal plasma membrane) [PMID 9933937]
- Myo1a (located in brush border) [PMID 15758024]
- Myo1a (located in lateral plasma membrane) [PMID 9933937]
- Myo1a (located in microvillus) [PMID 9933937]